Type: protein
Organism: Homo sapiens

Targets:
[this protein] up-regulates IL6. PMID 22225874
[this protein] up-regulates PTGS2. PMID 22225874
[this protein] is a component of NKX3-1/[this protein] (complex). PMID 10993896
[this protein] increases the expression of ACTA2 by transcriptional regulation (indirect). PMID 15269336
[this protein] increases the expression of CNN1 by transcriptional regulation (indirect). PMID 21673106
[this protein] increases the expression of PLAU by transcriptional regulation (indirect). PMID 15514113
[this protein] increases the expression of PLG by transcriptional regulation (indirect). PMID 15514113
[this protein] increases the expression of TAGLN by transcriptional regulation (indirect). PMID 21673106
[this protein] represses the expression of SERPINE1 by transcriptional regulation (indirect). PMID 15514113

Regulator: SRF
Identifier: P11831
Protein name: Serum response factor